Pathway figure: Pseudomonas aeruginosa as a Model To Study Chemosensory Pathway Signaling
Paper: Pseudomonas aeruginosa as a Model To Study Chemosensory Pathway Signaling. Miguel A. Matilla, et al. Microbiol Mol Biol Rev. 2021 Mar;85(1):e00151-20. PMC7849354, F5

Caption: Model of the interwoven signaling processes that mediate phosphate chemotaxis, transport, and transcriptional regulation. Chemoreceptors and PhoR form oligomeric assemblies in vivo but are shown as monomers for simplicity. HAMP domains are shown as green cylinders. (Based on data from references and .)
